The role of thiamine-dependent enzymes in brain cell glucose metabolism
Alcohol-Related Thiamine Deficiency. Philip J. Langlais. Alcohol Health Res World. 1995;19(2):113-121. PMC6875731, F2

The role of thiamine-dependent enzymes in brain cell glucose metabolism. Glucose is the starting material, or substrate, for the pentose phosphate pathway and the citric acid cycle. The pentose phosphate pathway is a series of chemical reactions involved in the synthesis of lipids and of myelin (i.e., the substance comprising the sheaths around nerve cell axons). An intermediate product of the pentose phosphate pathway, glyceraldehyde-3-phosphate, is also the substrate for the citric acid cycle, which generates most of the energy needed to maintain cellular functions. The citric acid cycle takes place in the mitochondria, small organelles that also are called the cells’ “energy factories.” The figure shows some of the intermediate substances in the two pathways that are substrates and products of the reactions mediated by the thiamine-dependent enzymes transketolase, pyruvate dehydrogenase, and alpha-ketoglutarate dehydrogenase.
